mir150 (ZFIN:ZDB-MIRNAG-081125-1)
Organism: Danio rerio
Type: Gene Ontology causal activity model

Annotated activities:
- mir150 acts causally upstream of or within miRNA-mediated post-transcriptional gene silencing [PMID 21079614]
- mir150 acts causally upstream of or within chordate embryonic development [PMID 18667440]
- mir150 acts causally upstream of or within response to vitamin D [PMID 24650217]